Pathway figure: Central metabolic pathway map and comparative visualization of involved metabolites after MCAO
Paper: Metabolomic analysis and mass spectrometry imaging after neonatal stroke and cell therapies in mouse brains. Emi Tanaka, et al. Sci Rep. 2020;10:21881. PMC7736587, Figure 5
Possible Homo sapiens genes, matched automatically to the figure's text: GOLGA6A, SLTM

Caption: Central metabolic pathway map and comparative visualization of involved metabolites after MCAO. Differences in the brain levels of metabolites among the control, MCAO-vehicle, MCAO-CD34+ cell, and MCAO-MSC groups are presented in a bar graph. MCAO decreased TCA intermediates and neurotransmitter metabolites, while MCAO increased metabolites from the amino acid and urea cycles. Data indicate the mean ± the S.E.M. of five mice for each group. *p < 0.05 versus the control group. #p < 0.05 versus the MCAO-vehicle group. G1P, glucose-1-phosphate; G6P, glucose-6-phosphate; F6P, fructose 6-phosphate; DHAP, dihydroxyacetone phosphate; G3P, glyceraldehyde 3-phosphate; Ile, isoleucine; Leu, leucine; Met, methionine; Glu, glutamate; Asp, aspartate; αKG, α-ketoglutaric acid; NH3, ammonia.
